TIMP1: pathway-derived functional interactions
Reactome functional interaction network. Organism: Homo sapiens.

- TIMP1 acts on and is acted on by [activation, catalysis, same complex, shared input] FAM20C.
- TIMP1 inhibits (-) [inhibition] MMP14, TGFBR3.
- TIMP1 is acted on by [activation] FAM20A.
- TIMP1 is acted on by [expression control] CREB1, EGR1, ETS1, ETV4, FOS, HIF1A, JUN, JUNB, JUND, NFKB1, SMAD3, SMAD4, SP1, STAT1, STAT3, TFAP2A.
- TIMP1 is functionally linked, without direction, to [same complex, shared input] MMP9.
- TIMP1 is functionally linked, without direction, to [same reaction] TIMP2.